Ligand: Klk1b26
Organism: Mus musculus
Protein name: Kallikrein 1-related peptidase b26

Receptors in cell-cell communication lists:
- Epor (Erythropoietin receptor): listed by OmniPath ligrecextra; PMID 10374881
- Ngfr (Tumor necrosis factor receptor superfamily member 16): listed by OmniPath ligrecextra